# (3R)-3-hydroxymyristoyl-[acyl-carrier protein]:UDP-3-O-[(3R)-3-hydroxymyristoyl]-alpha-D-glucosamine N-acetyltransferase
KEGG reaction R04550

## Equation
UDP-3-O-(3-hydroxytetradecanoyl)-D-glucosamine + (3R)-3-Hydroxytetradecanoyl-[acyl-carrier protein] <=> UDP-2,3-bis(3-hydroxytetradecanoyl)glucosamine + Acyl-carrier protein

## Compounds
Acyl-carrier protein (C00229, HSR)
UDP-2,3-bis(3-hydroxytetradecanoyl)glucosamine (C04652, C43H77N3O20P2)
(3R)-3-Hydroxytetradecanoyl-[acyl-carrier protein] (C04688, C14H27O2SR)
UDP-3-O-(3-hydroxytetradecanoyl)-D-glucosamine (C06022, C29H51N3O18P2)

## Substrate-product pairs
Acyl-carrier protein / (3R)-3-Hydroxytetradecanoyl-[acyl-carrier protein] (RC00039)
UDP-2,3-bis(3-hydroxytetradecanoyl)glucosamine / UDP-3-O-(3-hydroxytetradecanoyl)-D-glucosamine (RC00166)

## Pathways
Lipopolysaccharide biosynthesis (map00540)
Metabolic pathways (map01100)

## Modules
KDO2-lipid A biosynthesis, Raetz pathway, LpxL-LpxM type (M00060)

## Enzymes
UDP-3-O-(3-hydroxyacyl)glucosamine N-acyltransferase (EC 2.3.1.191)

## Orthologs
UDP-3-O-[3-hydroxymyristoyl] glucosamine N-acyltransferase (lpxD, K02536): Arabidopsis LpxD1, LpxD2; E. coli lpxD

## Cross-references
RHEA: 17820
